Lonchocarpenin
KEGG compound C10491

## Properties
* Formula: C27H28O6
* Exact mass: 448.1886
* Mol weight: 448.51

## Classification
* Lipids > PK  Polyketides > PK12 Flavonoids > PK1216 Other Flavonoids
* Phytochemical compounds > Flavonoids > Isoflavonoids > 3-Arylcoumarins

## Cross-references
* CAS: 22263-56-5
* PubChem: 12674
* ChEBI: 6521
* LIPIDMAPS: LMPK12160024
* KNApSAcK: C00002543
* NIKKAJI: J19.928A
